Data on one enzyme class from the literature (BRENDA) (part 1 of 4)
Reaction: (Glcbeta(1-3))n + H2O = Laminaripentaose + (Glcbeta(1-3))n-5
Natural substrates and products in Bacillus licheniformis: beta-D-glucans + H2O -> ? [Planas 1992]
Substrates and products in Bacillus licheniformis: beta-glucan + H2O -> laminaridextrins [Planas 1992]; beta-glucan + H2O -> ? (barley beta-glucan) [Teng 2006]; lichenan + H2O -> ? [Teng 2006, Teng 2007]; beta-glucan + H2O -> ? [Teng 2007]; no activity on cellulose [Teng 2007]; the enzyme acts as a bi-functional enzyme with single catalytic domain [Masilamani 2013]
Metals and ions in Bacillus licheniformis: Co2+ (activates) [Teng 2007]; Fe2+ (activates) [Teng 2007]; Mn2+ (activates) [Teng 2007]; Ca2+ (slightly activating, 142% activity at 15 mM, slightly inhibitory at 25 mM with 86% of maximal activity. Calcium ion has a general stabilizing effect on Bacillus beta-1,3-1,4 glucanases. Calcium is bound to the backbone carbonyl oxygens of Pro9, Gly45, Asp207 and carboxylate oxygen of Asp207 and two water molecules) [Masilamani 2013]
Activators (+) in Bacillus licheniformis: 2-mercaptoethanol (0.1%, activates) [Teng 2007]
Inhibitors (-) in Bacillus licheniformis: epoxyalkyl-beta-glycosides (of D-glucose, cellobiose, cellotriose, laminaribiose, laminaritriose, irreversible inactivation of enzyme) [Planas 1992]; Cu2+ (10 mM) [Teng 2007]; Zn2+ (10 mM) [Teng 2007]; Ca2+ (slightly activating, 142% activity at 15 mM, slightly inhibitory at 25 mM with 86% of maximal activity) [Masilamani 2013]
Specific activity in Bacillus licheniformis: 6900 µmol/min/mg (purified enzyme, beta-glucan as substrate) [Planas 1992]; 2479 µmol/min/mg [Teng 2006]; 37.85 µmol/min/mg (purified recombinant enzyme, pH 8.0, 60°C) [Masilamani 2013]
Function in Bacillus licheniformis: active site residues are Trp103, Asp104, Ile106, Ile108 and Glu109 in the beta-strand. Asp107 and Glu105 (as nucleophile) and Glu109 (as acid catalyst) are essential for enzyme activity. Molecular dynamics simulations and structure-function analysis, three-dimensional model, overview [Masilamani 2013]
Post-translational modification in Bacillus licheniformis: glycoprotein [Teng 2007]
Variants in Bacillus licheniformis: N207D (increase in Tm-value to 75.3°C, compared to wild-type Tm-value of 71.4°C) [Gargallo 2006]
Subunits in Bacillus licheniformis: x * 28000, recombinant enzyme, SDS-PAGE [Teng 2006]; x * 34000, SDS-PAGE [Teng 2007]; x * 24200, about, sequence calculation, x * 24000, recombinant enzyme, SDS-PAGE [Masilamani 2013]; three-dimensional model, overview [Masilamani 2013]
Molecular weight in Bacillus licheniformis: 28000 Da (x * 28000, recombinant enzyme, SDS-PAGE) [Teng 2006]; 34000 Da (x * 34000, SDS-PAGE) [Teng 2007]; 24000 Da (x * 24200, about, sequence calculation, x * 24000, recombinant enzyme, SDS-PAGE) [Masilamani 2013]; 24200 Da (x * 24200, about, sequence calculation, x * 24000, recombinant enzyme, SDS-PAGE) [Masilamani 2013]
pH optimum in Bacillus licheniformis: 7.02 [Planas 1992]; 5.6 (recombinant enzyme) [Teng 2006]; 6 (recombinant enzyme) [Teng 2007]; 8 (recombinant enzyme) [Masilamani 2013]
pH range in Bacillus licheniformis: 4.5-8 (pH 4.5: about 60% of maximal activity, pH 8: about 50% of maximal activity) [Teng 2006]; 4.5-8 (pH 4.5: abput 40% of maximal activity, pH 8.0: about 55% of maximal activity) [Teng 2007]
Temperature optimum in Bacillus licheniformis: 55 °C [Planas 1992]; 40 °C (recombinant enzyme) [Teng 2006]; 45 °C (recombinant enzyme) [Teng 2007]; 60 °C (recombinant enzyme) [Masilamani 2013]
Temperature range in Bacillus licheniformis: 30-70 °C (30°C: about 90% of maximal activity, 70°C: about 50% of maximal activity) [Teng 2006]
pI in Bacillus licheniformis: 5.78 (sequence calculation) [Masilamani 2013]
pH stability in Bacillus licheniformis: 3 (12 h, enzyme retains 80% of its original activity) [Teng 2007]; 4-6 (stable) [Teng 2007]; 8 (12 h, enzyme retains 80% of its original activity) [Teng 2007]
Thermal stability in Bacillus licheniformis: 50 °C (30 min, 5% loss of activity) [Teng 2007]; 60 °C (30 min, 40% loss of activity) [Teng 2007]; 70 °C (30 min, complete loss of activity) [Teng 2007]; hypothesis for thermal inactivation: the first phase in thermal denaturation could be produced when calcium interactions are disrupted and the main loop becomes free to rearrange. This phase yields a partially active intermediary during the first phase of inactivation and then the intermediary is slowly converted into a totally inactive enzyme in the second phase [Gargallo 2006]; 71 °C (Tm-value for wild-type enzyme is 71.4°C) [Gargallo 2006]; 75 °C (Tm-value for mutant enzyme N207D is 75.3°C) [Gargallo 2006]; 85 °C (around 54% of total activity remains after 60 min at pH 8.0) [Masilamani 2013]
Stability in Bacillus licheniformis: resistant against proteolysis by trypsin and chymotrypsin, slow digestion by protease V8, complete digestion by thermolysin [Planas 1992]; calcium ion has a general stabilizing effect on Bacillus beta-1,3-1,4 glucanases [Masilamani 2013]
Cloning in Bacillus licheniformis: expression in Escherichia coli BL21 (DE3) [Teng 2006]; expression in Pichia pastoris. The beta-1,3-1,4-glucanase gene is modified and expressed according to its preferred codon usage [Teng 2007]; gene SU40-glu, DNA and amino acid sequence determination and analysis, phylogenetic analysis, overexpression in Escherichia coli strain BL21(DE3) [Masilamani 2013]
Purification in Bacillus licheniformis: recombinant enzyme [Teng 2006]; recombinant enzyme from Escherichia coli strain BL21(DE3) to homogeneity [Masilamani 2013]
Application in Bacillus licheniformis: nutrition (reducing the amount of high-molecular-mass beta-glucans during malting in brewing industry, improvement of digestibility in broiler chicks production) [Planas 1992]
Substrates and products in Acetivibrio thermocellus: carboxymethylcellulose + H2O -> D-glucose + ? [Schwarz 1985]; laminarin + H2O -> D-glucose + laminaribiose + laminaritriose + laminaritetraose + laminaripentaose + laminarihexaose (product: reducing sugars) [Schwarz 1985]; lichenin + H2O -> beta-D-glucopyranosyl-(1->3)-[beta-D-glucopyranosyl-(1->3)-beta-D-glucopyranosyl-(1->4)]-beta-D-glucopyranose + lichenin oligomers (product: laminaripentaose + D-glucose) [Schwarz 1985]; beta-glucan + H2O -> ? [Money 2008]; Glc-beta(1,4)-Glc-beta(1,3)-Glc-methylumbelliferyl + H2O -> methylumbelliferone + Glc-beta(1,4)-Glc-beta(1,3)-Glc [Money 2008]; avicel + H2O -> ? [Dvortsov 2010]; beta-D-glucan -> ? (source yeast cell wall) [Dvortsov 2010]; cellulose + H2O -> ? (bacterial crystalline cellulose) [Dvortsov 2010]; chitin + H2O -> ? [Dvortsov 2010]; chitosan + H2O -> ? [Dvortsov 2010]; determination of binding constants and binding capacity for substrates tested, in presence and absence of Ca2+ [Dvortsov 2010]; pustulan + H2O -> ? [Dvortsov 2010]; xylan + H2O -> ? [Dvortsov 2010]
Metals and ions in Acetivibrio thermocellus: Ca2+ (enzyme N-terminal module CBM54 substrate binding promiscuity suggests multiple binding sites, some of them being Ca2+-dependent. The Ca2+-independent sites for avicel, pustulan and chitosan are localized to the spontaneously split-off N-terminal part of 8 kDa of CBM54. Determination of binding constants and binding capacity for substrates tested, in presence and absence of Ca2+) [Dvortsov 2010]
KM in Acetivibrio thermocellus: Km-value for beta-glucan is 0.34 mg/ml for wild-type enzyme, 0.67 mg/ml for mutant enzyme Q18A, 1.3 mg/ml for mutant enzymes F41A and E70A, 0.46 mg/ml for mutant enzyme W72A, 1.4 mg/ml for mutant enzyme W114A, 1 mg/ml for mutant enzyme Y115A, 0.49 mg/ml for mutant enzyme N157A, 0.55 mg/ml for mutant enzyme E258A, 0.65 mg/ml for mutant enzyme K260A [Money 2008]; 0.011 mM for Glc-beta(1,4)-Glc-beta(1,3)-Glc-methylumbelliferyl (mutant enzyme N157A) [Money 2008]; 0.11 mM for Glc-beta(1,4)-Glc-beta(1,3)-Glc-methylumbelliferyl (wild-type enzyme) [Money 2008]; 0.139 mM for Glc-beta(1,4)-Glc-beta(1,3)-Glc-methylumbelliferyl (mutant enzyme F41A) [Money 2008]; 0.155 mM for Glc-beta(1,4)-Glc-beta(1,3)-Glc-methylumbelliferyl (mutant enzyme E70A) [Money 2008]; 0.188 mM for Glc-beta(1,4)-Glc-beta(1,3)-Glc-methylumbelliferyl (mutant enzyme E258A) [Money 2008]; 0.26 mM for Glc-beta(1,4)-Glc-beta(1,3)-Glc-methylumbelliferyl (mutant enzyme Y115A) [Money 2008]; 1.162 mM for Glc-beta(1,4)-Glc-beta(1,3)-Glc-methylumbelliferyl (mutant enzyme K260A) [Money 2008]; 1.763 mM for Glc-beta(1,4)-Glc-beta(1,3)-Glc-methylumbelliferyl (mutant enzyme Q18A) [Money 2008]
kcat in Acetivibrio thermocellus: 0.000017 s-1 for Glc-beta(1,4)-Glc-beta(1,3)-Glc-methylumbelliferyl (mutant enzyme F41A) [Money 2008]; 0.000083 s-1 for Glc-beta(1,4)-Glc-beta(1,3)-Glc-methylumbelliferyl (mutant enzyme E70A) [Money 2008]; 0.00083 s-1 for Glc-beta(1,4)-Glc-beta(1,3)-Glc-methylumbelliferyl (mutant enzyme Y115A) [Money 2008]; 0.012 s-1 for Glc-beta(1,4)-Glc-beta(1,3)-Glc-methylumbelliferyl (mutant enzyme N157A) [Money 2008]; 0.027 s-1 for Glc-beta(1,4)-Glc-beta(1,3)-Glc-methylumbelliferyl (mutant enzyme E258A) [Money 2008]; 0.035 s-1 for Glc-beta(1,4)-Glc-beta(1,3)-Glc-methylumbelliferyl (mutant enzyme Q18A) [Money 2008]; 0.053 s-1 for Glc-beta(1,4)-Glc-beta(1,3)-Glc-methylumbelliferyl (mutant enzyme K260A) [Money 2008]; 0.383 s-1 for Glc-beta(1,4)-Glc-beta(1,3)-Glc-methylumbelliferyl (wi.d-type enzyme) [Money 2008]; 26.7 s-1 for beta-Glucan (mutant enzyme F41A) [Money 2008]; 83 s-1 for beta-Glucan (mutant enzyme K260A) [Money 2008]; 135 s-1 for beta-Glucan (mutant enzyme E70A) [Money 2008]; 250 s-1 for beta-Glucan (mutant enzyme Y115A) [Money 2008]; 383 s-1 for beta-Glucan (mutant enzyme Q18A) [Money 2008]; 433 s-1 for beta-Glucan (mutant enzyme E258A) [Money 2008]; 1233 s-1 for beta-Glucan (wild-type enzyme) [Money 2008]; 1300 s-1 for beta-Glucan (mutant enzyme N157A) [Money 2008]; 1417 s-1 for beta-Glucan (mutant enzyme W114A) [Money 2008]; 2250 s-1 for beta-Glucan (mutant enzyme W72A) [Money 2008]
Specific activity in Acetivibrio thermocellus: 0.23 µmol/min/mg (carboxymethylcellulose as substrate) [Schwarz 1985]; 0.4 µmol/min/mg (lichenin as substrate) [Schwarz 1985]; 2.83 µmol/min/mg (laminarin as substrate) [Schwarz 1985]
Variants in Acetivibrio thermocellus: E258A (kcat/Km for beta-glucan is 4.8fold lower than wild-type value) [Money 2008]; E70A (kcat/Km for beta-glucan is 36.5fold lower than wild-type value) [Money 2008]; F41A (kcat/Km for beta-glucan is 219fold lower than wild-type value) [Money 2008]; K260A (kcat/Km for beta-glucan is 31fold lower than wild-type value) [Money 2008]; N157A (kcat/Km for beta-glucan is 1.4fold lower than wild-type value) [Money 2008]; Q18A (kcat/Km for beta-glucan is 6.25fold lower than wild-type value) [Money 2008]; W114A (kcat/Km for beta-glucan is 3.5fold lower than wild-type value) [Money 2008]; W72A (kcat/Km for beta-glucan is 1.3fold higher than wild-type value) [Money 2008]; Y115A (kcat/Km for beta-glucan is 14.6fold lower than wild-type value) [Money 2008]; cloning and purification of shortende N-terminal family 54 substrate-binding module CBM54C. The binding constants of CBM54C to xylan, chitin, insoluble yeast cell wall beta-glucan, and bacterial crystalline cellulose are of the same order of magnitude as for module CBM54. The shortened module CBM54C does not bind pustulan, avicel, and chitosan, in contrast to CBM54. Calcium ions restore the ability of CBM54C to bind these three carbohydrates. The Ca2+-independent binding-sites for avicel, pustulan and chitosan are localized to the spontaneously split-off N-terminal part of 8 kDa of CBM54 [Dvortsov 2010]
Crystal structure in Acetivibrio thermocellus: 3-D structure, at 1.5 A resolution, of CtLic26A in complex with thiopentasaccharide. Crystals are in space group P2(1)2(1)2(1) with cell dimensions of a = 49.3 A, b = 63.0 A and c = 78.3 A and with a single molecule of CtLic26A in the asymmetric unit [Money 2008]
Cloning in Acetivibrio thermocellus: expression in Escherichia coli [Schwarz 1985]
Application in Acetivibrio thermocellus: analysis (assay procedure for the measurement of beta-glucanase and lichenase in crude enzyme extracts. Substrate 4,6-O-benzylidene-2-chloro-4-nitrophenyl-beta-3'-cellotriosyl-beta-glucopyranoside is a more generally applicable reagent. Standard curves allow the assay absorbance response to be directly converted to beta-glucanase/lichenase activity on barley beta-glucan. Manual and automated assay formats aloow the analysis of beta-glucanase in malt flour and lichenase enzyme extracts and the assays are repeatable) [Mangan 2016]
Substrates and products in Paenibacillus sp. CCRC 17245: barley beta-glucan + H2O -> ? [Cheng 2009]; curdlan + H2O -> ? (from Alcaligenes faecalis) [Cheng 2009]; laminarin + H2O -> laminaritriose (from Laminaria digitata) [Cheng 2009]; lichenan + H2O -> ? [Cheng 2009]; no activity with carboxymethylcellulose and xylan of all truncated proteins of LamA [Cheng 2009]; pachyman + H2O -> ? [Cheng 2009]; zymosan A + H2O -> ? (from Saccharomyces cerevisiae) [Cheng 2009]
KM in Paenibacillus sp. CCRC 17245: for Laminarin (1.1 mg/ml, truncated protein C of LamA) [Cheng 2009]; for Laminarin (1.8 mg/ml, truncated protein CF of LamA) [Cheng 2009]; for Laminarin (2.4 mg/ml, truncated protein CB3 of LamA) [Cheng 2009]; for Laminarin (2.4 mg/ml, truncated protein SC of LamA) [Cheng 2009]; for Laminarin (2.9 mg/ml, truncated protein CBF of LamA) [Cheng 2009]
Specific activity in Paenibacillus sp. CCRC 17245: 0.3 U/nmol with substrate curdlan, truncated protein C of LamA [Cheng 2009]; 0.3 U/nmol with substrate pachyman, truncated protein C of LamA [Cheng 2009]; 0.4 U/nmol with substrate barley beta-glucan, truncated protein C of LamA [Cheng 2009]; 0.4 U/nmol with substrate lichenan, truncated protein C of LamA [Cheng 2009]; 0.4 U/nmol with substrate lichenan, truncated protein CF of LamA [Cheng 2009]; 0.4 U/nmol with substrate pachyman, truncated protein CF of LamA [Cheng 2009]; 0.4 U/nmol with substrate zymosan A, truncated protein C of LamA [Cheng 2009]; 0.5 U/nmol with substrate barley beta-glucan, truncated protein CF of LamA [Cheng 2009]; 0.5 U/nmol with substrate zymosan A, truncated protein CF of LamA [Cheng 2009]; 0.6 U/nmol with substrate curdlan, truncated protein CF of LamA [Cheng 2009]; 0.6 U/nmol with substrate pachyman, truncated protein SC of LamA [Cheng 2009]; 0.7 U/nmol with substrate barley beta-glucan, truncated protein SC of LamA [Cheng 2009]; 0.7 U/nmol with substrate curdlan, truncated protein SC of LamA [Cheng 2009]; 0.7 U/nmol with substrate lichenan, truncated protein SC of LamA [Cheng 2009]; 0.7 U/nmol with substrate zymosan A, truncated protein SC of LamA [Cheng 2009]; 0.8 U/nmol with substrate pachyman, truncated protein CB3 of LamA [Cheng 2009]; 0.8 U/nmol with substrate zymosan A, truncated protein CB3 of LamA [Cheng 2009]; 0.9 U/nmol with substrate barley beta-glucan, truncated protein CB3 of LamA [Cheng 2009]; 0.9 U/nmol with substrate lichenan, truncated protein CB3 of LamA [Cheng 2009]; 1.0 U/nmol with substrate curdlan, truncated protein CB3 of LamA [Cheng 2009]; 1.3 U/nmol with substrate lichenan, truncated protein CBF of LamA [Cheng 2009]; 1.3 U/nmol with substrate pachyman, truncated protein CBF of LamA [Cheng 2009]; 1.4 U/nmol with substrate laminarin, truncated protein C of LamA [Cheng 2009]; 1.5 U/nmol with substrate barley beta-glucan, truncated protein CBF of LamA [Cheng 2009]; 1.6 U/nmol with substrate zymosan A, truncated protein CBF of LamA [Cheng 2009]; 1.7 U/nmol with substrate laminarin, truncated protein CF of LamA [Cheng 2009]; 2.0 U/nmol with substrate curdlan, truncated protein CBF of LamA [Cheng 2009]; 2.6 U/nmol with substrate laminarin, truncated protein CB3 of LamA [Cheng 2009]; 3.7 U/nmol with substrate laminarin, truncated protein CBF of LamA [Cheng 2009]; 4.6 U/nmol with substrate laminarin, truncated protein SC of LamA [Cheng 2009]; no activity with carboxymethylcellulose and xylan of all truncated proteins of LamA [Cheng 2009]
Molecular weight in Paenibacillus sp. CCRC 17245: 38200 Da (calculated molecular mass of expressed C of LamA) [Cheng 2009]; 51600 Da (calculated molecular mass of expressed CF of LamA) [Cheng 2009]; 77000 Da (calculated molecular mass of expressed SC of LamA) [Cheng 2009]; 92000 Da (calculated molecular mass of expressed CB3 of LamA) [Cheng 2009]; 144600 Da (calculated molecular mass of expressed CBF of LamA) [Cheng 2009]
pH optimum in Paenibacillus sp. CCRC 17245: 5.5 (toward laminarin hydrolysis for truncated proteins CBF and C) [Cheng 2009]
Temperature optimum in Paenibacillus sp. CCRC 17245: 40 °C (for truncated protein CBF, pH 5.5) [Cheng 2009]; 50 °C (for truncated protein C, pH 5.5) [Cheng 2009]
Cloning in Paenibacillus sp. CCRC 17245: expression of five truncated proteins of LamA in Escherichia coli BL21(DE3) [Cheng 2009]
Purification in Paenibacillus sp. CCRC 17245: immobilized Ni2+ affinity chromatography, gel filtration chromatography [Cheng 2009]
Application in Paenibacillus sp. CCRC 17245: drug development (the various truncated proteins of LamA also show inhibition on the mycelium growth of Rhizopus solani, a pathogen infecting a broad range of many crops, suggesting the application potential of LamA as an antifungal agent in many aspects) [Cheng 2009]
Substrates and products in Bacillus subtilis: beta-1,3-1,4-glucan + H2O -> ? (from Hordeum vulgare, preferred substrate) [Qiao 2009]; lichenan + H2O -> ? [Qiao 2009]; beta-1,3-1,4-glucan + H2O -> ? (from Hordeum vulgare) [Guo 2010]
Metals and ions in Bacillus subtilis: Fe2+ (9% activation at 10 mM) [Qiao 2009]; the enzyme activity is not affected by Mg2+, Ca2+, KI, and sucrose at 10 mM [Qiao 2009]; Na2SeO3 (9% activation at 10 mM) [Qiao 2009]; NaCl (12.5% activation at 10 mM) [Qiao 2009]
Activators (+) in Bacillus subtilis: arginine (8% activation at 10 mM) [Qiao 2009]
Inhibitors (-) in Bacillus subtilis: Cu2+ (97% inhibition at 10 mM) [Qiao 2009]; EDTA (28.5% inhibition at 10 mM) [Qiao 2009]; Mn2+ (54% inhibition at 10 mM) [Qiao 2009]; Na2MoO4 (20% inhibition at 10 mM) [Qiao 2009]; Zn2+ (7.6% inhibition at 10 mM) [Qiao 2009]
KM in Bacillus subtilis: kinetics [Qiao 2009]
kcat in Bacillus subtilis: 1350 s-1 for lichenan (pH 6.4, 40°C, substrate from Hordeum vulgare) [Qiao 2009]; 7207 s-1 for beta-1,3-1,4-glucan (pH 6.4, 40°C, purified recombinant His-tagged enzyme, substrate from Hordeum vulgare) [Qiao 2009]
Specific activity in Bacillus subtilis: 379.1 µmol/min/mg (purified recombinant His-tagged enzyme, substrate lichenan) [Qiao 2009]; 728.8 µmol/min/mg (purified recombinant His-tagged enzyme, substrate beta-glucan from Hordeum vulgare) [Qiao 2009]
Variants in Bacillus subtilis: recombinant expression of beta-1,3-1,4-glucanase from Bacillus subtilis fused to alpha-agglutinin and expressed under the control of the GAL1 promoter in Saccharomyces cerevisiae to construct a food-grade industrial arming yeast displaying beta-1,3-1,4-glucanase on the cell surface and enzyme activity, and to evaluate the thermal stability of the glucanase for practical application [Guo 2010]; construction of an expression plasmid pMB138 containing a fragment of gene gls fused to GFP and the acmA gene from Lactococcus lactis, encoding an N-acetylmuraminidase, which works as a functional anchor for the beta-glucanase imobilizing it on the cell surface of the transgenic cells. The mutant chimera shows endo-beta-1,3-1,4-glucanase in transformed Lactococcus lactis strain AS1.2829 [Li 2009]
Subunits in Bacillus subtilis: x * 24440, sequence calculation, x * 25500, recombinant His-tagged enzyme, SDS-PAGE [Qiao 2009]
Molecular weight in Bacillus subtilis: 24440 Da (x * 24440, sequence calculation, x * 25500, recombinant His-tagged enzyme, SDS-PAGE) [Qiao 2009]; 25500 Da (x * 24440, sequence calculation, x * 25500, recombinant His-tagged enzyme, SDS-PAGE) [Qiao 2009]
pH optimum in Bacillus subtilis: 6.4 (recombinant enzyme) [Qiao 2009]; 6 (assay at) [Guo 2010]
pH range in Bacillus subtilis: 5-8 (profile, overview) [Qiao 2009]
Temperature optimum in Bacillus subtilis: 40 °C (recombinant enzyme) [Qiao 2009]; 50 °C (assay at) [Guo 2010]
Temperature range in Bacillus subtilis: 20-65 °C (inactivation above 70°C, profile, overview) [Qiao 2009]
pI in Bacillus subtilis: 5.55 (sequence calculation) [Qiao 2009]
pH stability in Bacillus subtilis: 4-10 (purified recombinant His-tagged enzyme, 40°C, 1 h, stable) [Qiao 2009]
Thermal stability in Bacillus subtilis: 40 °C (purified recombinant His-tagged enzyme, 80% remaining activity after 2 h) [Qiao 2009]; 50 °C (purified recombinant His-tagged enzyme, 70% remaining activity after 2 h) [Qiao 2009]; 60 °C (purified recombinant His-tagged enzyme, 20% remaining activity after 30 min, below 10% after 60 min) [Qiao 2009]; 70 °C (purified recombinant His-tagged enzyme, inactivation within 10 min) [Qiao 2009]; 80 °C (purified recombinant His-tagged enzyme, inactivation within 5 min) [Qiao 2009]; 50 °C (free recombinant enzyme, 2 h, 51.9% remaining activity) [Guo 2010]; 60 °C (free recombinant enzyme, 2 h, 20.1% remaining activity. Recombinant enzyme in transgenic Saccharomyces cerevisiae cells shows increased activity with incubation time and reaches 129.2% of activity compared to controls after 1 h, then the activity gradually decreases) [Guo 2010]; 70 °C (free recombinant enzyme, 2 h, almost no remaining activity. Recombinant enzyme in transgenic Saccharomyces cerevisiae cells shows increased activity with incubation time and reaches 109.2% of activity compared to controls after 1 h, then the activity gradually decreases) [Guo 2010]
Cloning in Bacillus subtilis: DNA and amino acid sequence determination and analysis, expression of the His-tagged enzyme in Escherichia coli strain Bl21 [Qiao 2009]; subcloning in Escherichia coli strain Dh5alpha, recombinant expression of beta-1,3-1,4-glucanase from Bacillus subtilis fused to alpha-agglutinin and expressed under the control of the GAL1 promoter in Saccharomyces cerevisiae, plasmid construction, overview [Guo 2010]; gene gls, expression of a fragment of gene gls fused to GFP and the acmA gene from Lactococcus lactis, encoding an N-acetylmuraminidase, in Lactococcus lactis strain AS1.2829, the recombinant chimera is functional [Li 2009]
Purification in Bacillus subtilis: recombinant His-tagged enzyme from Escherichia coli strain BL21 by nickel affinity chromatography [Qiao 2009]
Application in Bacillus subtilis: biotechnology (construction of a transgenic yeast, Saccharomyces cerevisiae, expressing the enzyme, results in a food-grade yeast that has the potential to improve the brewing properties of beer) [Guo 2010]; food industry (construction of a transgenic yeast, Saccharomyces cerevisiae, expressing the enzyme, results in a food-grade yeast that has the potential to improve the brewing properties of beer) [Guo 2010]
Substrates and products in Paenibacillus macerans: beta-glucan + H2O -> laminaridextrins (beta-(1-3)-beta-(1-4)mixed-linked, from barley) [Borriss 1981]; laminarin + H2O -> D-glucose + laminaribiose + laminaritriose + laminaritetraose + laminaripentaose + laminarihexaose (product: reducing sugars) [Borriss 1981]; laminarin + H2O -> ? [Gaiser 2006]; lichenan + H2O -> ? [Gaiser 2006]; the ten active-site residues ASn26,Glu63, Arg65, Phe92, Tyr94, Glu105, Asp107, Glu109, Asn182 and Trp184 form a network of hydrogen bonds and hydrophobic stacking interactions with the substrate [Gaiser 2006]
kcat in Paenibacillus macerans: 0.047 s-1 for lichenan (pH 7.2, 50°C, mutant enzyme E131Q) [Gaiser 2006]; 8.08 s-1 for lichenan (pH 7.2, 50°C, mutant enzyme E63Q) [Gaiser 2006]; 27 s-1 for lichenan (pH 7.2, 50°C, mutant enzyme E63D) [Gaiser 2006]; 40.4 s-1 for lichenan (pH 7.2, 50°C, mutant enzyme Y123A) [Gaiser 2006]; 40.5 s-1 for lichenan (pH 7.2, 50°C, mutant enzyme W192A) [Gaiser 2006]; 112.6 s-1 for lichenan (pH 7.2, 50°C, mutant enzyme E63D) [Gaiser 2006]; 147.1 s-1 for lichenan (pH 7.2, 50°C, mutant enzyme H99R) [Gaiser 2006]; 163.8 s-1 for lichenan (pH 7.2, 50°C, mutant enzyme W184Y) [Gaiser 2006]; 262 s-1 for lichenan (pH 7.2, 50°C, mutant enzyme N26A) [Gaiser 2006]; 276 s-1 for lichenan (pH 7.2, 50°C, mutant enzyme H99D) [Gaiser 2006]; 302.4 s-1 for lichenan (pH 7.2, 50°C, mutant enzyme E131Q) [Gaiser 2006]; 324 s-1 for lichenan (pH 7.2, 50°C, mutant enzyme S90A) [Gaiser 2006]; 325 s-1 for lichenan (pH 7.2, 50°C, mutant enzyme Y24A) [Gaiser 2006]; 481 s-1 for lichenan (pH 7.2, 50°C, mutant enzyme Y24F) [Gaiser 2006]; 627 s-1 for lichenan (pH 7.2, 50°C, mutant enzyme Y123F) [Gaiser 2006]; 787 s-1 for lichenan (pH 7.2, 50°C, mutant enzyme Y24W) [Gaiser 2006]; 811 s-1 for lichenan (pH 7.2, 50°C, mutant enzyme R65A) [Gaiser 2006]; 908 s-1 for lichenan (pH 7.2, 50°C, mutant enzyme A98W) [Gaiser 2006]; 1191 s-1 for lichenan (pH 7.2, 50°C, wild-type enzyme) [Gaiser 2006]
Variants in Paenibacillus macerans: A98W (turnover-number for lichenan is 1.3fold lower than wild-type value, turnover-number for laminarin is 1.4fold higher than wild-type value) [Gaiser 2006]; E131Q (turnover-number for lichenan is 3.9fold lower than wild-type value, turnover-number for laminarin is 1.2fold lower than wild-type value) [Gaiser 2006]; E63D (turnover-number for lichenan is 10.5fold lower than wild-type value, turnover-number for laminarin is 27.1fold lower than wild-type value) [Gaiser 2006]; E63Q (turnover-number for lichenan is 147fold lower than wild-type value, turnover-number for laminarin is 67.4fold lower than wild-type value) [Gaiser 2006]; H99D (turnover-number for lichenan is 4.3fold lower than wild-type value, turnover-number for laminarin is 1.3fold lower than wild-type value) [Gaiser 2006]; H99R (turnover-number for lichenan is 8.1fold lower than wild-type value, turnover-number for laminarin is 1.5fold lowerthan wild-type value) [Gaiser 2006]; N26A (turnover-number for lichenan is 4.5fold lower than wild-type value, turnover-number for laminarin is 5.8fold lower than wild-type value) [Gaiser 2006]; R65A (turnover-number for lichenan is 1.5fold lower than wild-type value, turnover-number for laminarin is 2.8fold lower than wild-type value) [Gaiser 2006]; S90A (turnover-number for lichenan is 3.7fold lower than wild-type value, turnover-number for laminarin is 4.7fold lower than wild-type value) [Gaiser 2006]; W184Y (turnover-number for lichenan is 7.3fold lower than wild-type value, turnover-number for laminarin is 2.8fold lower than wild-type value) [Gaiser 2006]; W192A (turnover-number for lichenan is 29.4fold lower than wild-type value, turnover-number for laminarin is 12.5fold lower than wild-type value) [Gaiser 2006]; Y123A (turnover-number for lichenan is 29.5fold lower than wild-type value, turnover-number for laminarin is 12.5fold lower than wild-type value) [Gaiser 2006]; Y123F (turnover-number for lichenan is 1.9fold lower than wild-type value, turnover-number for laminarin is 2.5fold higher than wild-type value) [Gaiser 2006]; Y24A (turnover-number for lichenan is 3.7fold lower than wild-type value, turnover-number for laminarin is 3.8fold lower than wild-type value) [Gaiser 2006]; Y24F (turnover-number for lichenan is 2.5fold lower than wild-type value, turnover-number for laminarin is 1.5fold lower than wild-type value) [Gaiser 2006]; Y24W (turnover-number for lichenan is 1.5fold lower than wild-type value, turnover-number for laminarin is 1.9fold higher than wild-type value) [Gaiser 2006]
Crystal structure in Paenibacillus macerans: hanging-drop vapor-diffusion at room temperature, space group P2(1)2(1)2(1), cell parameters: a = 75.77 A, b = 88.76 A, c = 154.79 A. High-resolution crystal structure of the hybrid 1,3-1,4-beta-glucanase H(A16-M)E105Q/E109Q in complex with a beta-glucan tetrasaccharide [Gaiser 2006]
Application in Paenibacillus macerans: nutrition (reducing the amount of high-molecular-mass beta-glucans during malting in brewing industry, improvement of digestibility in broiler chicks production) [Borriss 1981]

Enzyme: EC 3.2.1.6: endo-1,3(4)-beta-glucanase.
Class: Hydrolases > Glycosylases > Glycosidases, i.e. enzymes that hydrolyse O- and S-glycosyl compounds
Synonyms: More, LAM, laminaranase, laminarinase, endo-1,3-beta-glucanase, beta-1,3-glucanase, endo-1,3-beta-D-glucanase, endo-beta-1,3-glucanase, 1,3-(4)-beta-glucanase (endoglucanase), 1,3-beta-D-glucanases, 1,3-1,4-beta-glucanase EII (barley), beta-D-(1-3)-glucanase, beta-glucanase, endo beta-1,3-glucanase IV, endo-1,3(4)-beta-D-glucanase, endo-beta-(1-3)-D-glucanase, endo-beta-1,3(4)-glucanase, endo-beta-1,3-1,4-D-glucanase, laminarinase II, nonlytic endo-beta-1,3-glucanase I, CMCase, endo-1,4-beta-glucanase, Lichenase, Lic16A, beta-1,3-1,4-glucanase, endo-1,3-1,4-beta-D-glucanase, LIC 1, LamR, CBM-CD, Xyn10B, H(A16-M), Fsbeta-glucanase, bglBC1, enda-beta-(1-3),(1-4)-glucanase, CtLic26A, Cel8A, GluA, laminarinase Lam16A, beta-1,3:1,4 glucanase, endo-1,3(4)-beta-glucanase, SsGlc, Lam16A, endo-beta-1,4-glucanase, LamA, eng1, lamarinase, endo-beta-1,3-1,4-glucanase, Eng2, HdLam33, AkLam36, Agl9A, laminarinase 16A, beta-1,3-1,4 glucanase, barley-beta-D-glucanase, chitosanase, Lic8H, TcGlu2, TeEgl5A, Engl1, AFUA_2G14360, Eng3, AFUA_1G05290, Eng4, AFUA_5G02280, Eng5, AFUA_4G13360, ENG16A, CelL, CC1G_01665
BRENDA pathways: cellulose degradation
KEGG pathways: Starch and sucrose metabolism
MetaCyc pathways: cellulose degradation II (fungi)
Protein in Bacillus licheniformis: studied in [Planas 1992, Teng 2006, Gargallo 2006]; Q8GMY0 [Teng 2007]; Q84GK1 (gene SU40-glu) [Masilamani 2013]
Names used in Bacillus licheniformis: endo-beta-1,3-1,4-D-glucanase [Planas 1992]; beta-1,3-1,4-glucanase [Teng 2006, Teng 2007]; beta-1,3-1,4 glucanase [Masilamani 2013]
Protein in Acetivibrio thermocellus: studied in [Schwarz 1985, Money 2008]; licA (Q59328) [Dvortsov 2010, Mangan 2016]
Names used in Acetivibrio thermocellus: laminarinase [Schwarz 1985]; beta-1,3:1,4 glucanase [Money 2008]; CtLic26A [Money 2008]; Lic16A [Dvortsov 2010]
Protein in Paenibacillus sp. CCRC 17245: lamA (Q000P7) [Cheng 2009]
Names used in Paenibacillus sp. CCRC 17245: endo-1,3-beta-glucanase [Cheng 2009]; LamA [Cheng 2009]; laminarinase [Cheng 2009]
Protein in Bacillus subtilis: A8CGP1 (isolated from pig intestine) [Qiao 2009]; mutant strain ZJF-1A5 [Guo 2010]; gene gls [Li 2009]
Names used in Bacillus subtilis: beta-1,3-1,4-glucanase [Qiao 2009, Guo 2010]; the bacterial beta-1,3-1,4-glucanase belongs to the glycosyl hydrolase family 16, GH16, possessing the conserved EIDIEF motif [Qiao 2009]; endo-beta-1,3-1,4-glucanase [Li 2009]
Protein in Paenibacillus macerans: ATCC 8244 [Borriss 1981]; H(A16-M), a 1,3-1,4-beta-glucanase from Bacillus macerans in which the 16 N-terminal residues have been replaced by the respective residues of the enzyme from Bacillus amyloliquefaciens [Gaiser 2006]
Names used in Paenibacillus macerans: laminarinase [Borriss 1981]; H(A16-M) (1,3-1,4-beta-glucanase from Bacillus macerans in which the 16 N-terminal residues have been replaced by the respective residues of the enzyme from Bacillus amyloliquefaciens) [Gaiser 2006]

References:
[Schwarz 1985] Schwarz, W.; Bronnenmeier, K.; Staudenbauer, W.L. Molecular cloning of Clostridium thermocellum genes involved in beta-glucan degradation in bacteriophage lambda (1985), Biotechnol. Lett., 7, 859-864.
[Borriss 1981] Borriss, R.; Schroeder, K.L. beta-1,3-1,4-Glucanase in spore-forming microorganisms. The efficiency of beta-glucanases in reducing the viscosity of wort (1981), Zentralbl. Bakteriol. Parasitenkd. Infektionskr. Hyg. , Abt. II, 136, 324-329.
[Planas 1992] Planas, A.; Juncosa, M.; Cayetano, A.; Querol, E. Studies on Bacillus licheniformis endo-beta-1,3-1,4-D-glucanase: characterization and kinetic analysis (1992), Appl. Microbiol. Biotechnol., 37, 583-589.
[Gaiser 2006] Gaiser, O.J.; Piotukh, K.; Ponnuswamy, M.N.; Planas, A.; Borriss, R.; Heinemann, U. Structural basis for the substrate specificity of a Bacillus 1,3-1,4-beta-glucanase (2006), J. Mol. Biol., 357, 1211-1225.
[Teng 2006] Teng, D.; Wang, J.H.; Fan, Y.; Yang, Y.L.; Tian, Z.G.; Luo, J.; Yang, G.P.; Zhang, F. Cloning of beta-1,3-1,4-glucanase gene from Bacillus licheniformis EGW039 (CGMCC 0635) and its expression in Escherichia coli BL21 (DE3) (2006), Appl. Microbiol. Biotechnol., 72, 705-712.
[Teng 2007] Teng, D.; Fan, Y.; Yang, Y.L.; Tian, Z.G.; Luo, J.; Wang, J.H. Codon optimization of Bacillus licheniformis beta-1,3-1,4-glucanase gene and its expression in Pichia pastoris (2007), Appl. Microbiol. Biotechnol., 74, 1074-1083.
[Gargallo 2006] Gargallo, R.; Cedano, J.; Mozo-Villarias, A.; Querol, E.; Oliva, B. Study of the influence of temperature on the dynamics of the catalytic cleft in 1,3-1,4-beta-glucanase by molecular dynamics simulations (2006), J. Mol. Model., 12, 835-845.
[Money 2008] Money, V.A.; Cartmell, A.; Guerreiro, C.I.; Ducros, V.M.; Fontes, C.M.; Gilbert, H.J.; Davies, G.J. Probing the beta-1,3:1,4 glucanase, CtLic26A, with a thio-oligosaccharide and enzyme variants (2008), Org. Biomol. Chem., 6, 851-853.
[Cheng 2009] Cheng, Y.M.; Hong, T.Y.; Liu, C.C.; Meng, M. Cloning and functional characterization of a complex endo-beta-1,3-glucanase from Paenibacillus sp. (2009), Appl. Microbiol. Biotechnol., 81, 1051-1061.
[Qiao 2009] Qiao, J.; Dong, B.; Li, Y.; Zhang, B.; Cao, Y. Cloning of a beta-1,3-1,4-glucanase gene from Bacillus subtilis MA139 and its functional expression in Escherichia coli (2009), Appl. Biochem. Biotechnol., 152, 334-342.
[Guo 2010] Guo, Q.; Zhang, W.; Ma, L.L.; Chen, Q.H.; Chen, J.C.; Zhang, H.B.; Ruan, H.; He, G.Q. A food-grade industrial arming yeast expressing beta-1,3-1,4-glucanase with enhanced thermal stability (2010), J. Zhejiang Univ. Sci. B, 11, 41-51.
[Li 2009] Li, X.; Huang, X.; Shao, X.; Li, L. Functional cell surface display of endo-beta-1,3-1,4-glucanase in Lactococcus lactis using N-acetylmuraminidase as the anchoring motif (2009), Sheng Wu Gong Cheng Xue Bao, 25, 89-94.
[Dvortsov 2010] Dvortsov, I.; Lunina, N.; Zverlov, V.; Velikodvorskaia, G. Substrate-binding properties of family 54 module of laminarinase Lic16A of Clostridium thermocellum (2010), Mol. Biol. (Mosk.), 44, 671-676.
[Masilamani 2013] Masilamani, R.; Sharma, O.P.; Muthuvel, S.K.; Natarajan, S. Cloning, expression of beta-1,3-1,4 glucanase from Bacillus subtilis SU40 and the effect of calcium ion on the stability of recombinant enzyme: in vitro and in silico analysis (2013), Bioinformation, 9, 958-962.
[Mangan 2016] Mangan, D.; Liadova, A.; Ivory, R.; McCleary, B.V. Novel approaches to the automated assay of beta-glucanase and lichenase activity (2016), Carbohydr. Res., 435, 162-172.